# fgfr3, fibroblast growth factor receptor 3 (Danio rerio)

Lipid-related gene in the LIPID MAPS Proteome Database (LMP011496). UniProt Q9I8X3.

Synonyms: fc27h01; wu:fc27h01
EC Number: 2.7.10.1
KEGG pathways: Endocytosis; MAPK signaling pathway
GO function: ATP binding (IEA); fibroblast growth factor-activated receptor activity (IEA)
GO process: apoptotic process (IEA); positive regulation of cell proliferation (IEA); skeletal system development (IEA)
GO component: integral component of membrane (IEA); plasma membrane (IEA)
Domains: Fibroblast growth factor receptor 3; Fibroblast growth factor receptor family; Immunoglobulin I-set; Immunoglobulin subtype 2; Immunoglobulin-like domain; Immunoglobulin-like fold; Protein kinase domain; Protein kinase, ATP binding site; Protein kinase-like domain; Serine-threonine/tyrosine-protein kinase catalytic domain; Tyrosine-protein kinase, catalytic domain